(3R)-((2,3-dihydro-5-methyl-3-((4-morpholinyl)methyl)pyrrolo-(1,2,3-de)-1,4-benzoxazin-6-yl)(1-naphthalenyl))methanone (part 1 of 2)
Rattus norvegicus, Comparative Toxicogenomics Database, MeSH C070417

(3R)-((2,3-dihydro-5-methyl-3-((4-morpholinyl)methyl)pyrrolo-(1,2,3-de)-1,4-benzoxazin-6-yl)(1-naphthalenyl))methanone affects the expression of mRNA:
- Faah, Pten (PMID 32833042)
- Slc6a3, Th (PMID 29113897)
- Slc12a5 (PMID 31653479)

(3R)-((2,3-dihydro-5-methyl-3-((4-morpholinyl)methyl)pyrrolo-(1,2,3-de)-1,4-benzoxazin-6-yl)(1-naphthalenyl))methanone results in decreased expression of protein:
- Gria1, Gria2 (PMID 32312805)
- Cnr1 (PMID 29113897)

(3R)-((2,3-dihydro-5-methyl-3-((4-morpholinyl)methyl)pyrrolo-(1,2,3-de)-1,4-benzoxazin-6-yl)(1-naphthalenyl))methanone results in increased expression of protein:
- Slc1a1, Slc1a2 (PMID 17631920)
- Mbp (PMID 17880390)

(3R)-((2,3-dihydro-5-methyl-3-((4-morpholinyl)methyl)pyrrolo-(1,2,3-de)-1,4-benzoxazin-6-yl)(1-naphthalenyl))methanone affects the expression of protein:
- Slc6a3, Th (PMID 29113897)
- Slc12a5 (PMID 31653479)

(3R)-((2,3-dihydro-5-methyl-3-((4-morpholinyl)methyl)pyrrolo-(1,2,3-de)-1,4-benzoxazin-6-yl)(1-naphthalenyl))methanone results in decreased expression of mRNA:
- Cnr1 (PMID 29113897)

(3R)-((2,3-dihydro-5-methyl-3-((4-morpholinyl)methyl)pyrrolo-(1,2,3-de)-1,4-benzoxazin-6-yl)(1-naphthalenyl))methanone results in increased activity of protein:
- Cnr1 (PMID 27114535)

(3R)-((2,3-dihydro-5-methyl-3-((4-morpholinyl)methyl)pyrrolo-(1,2,3-de)-1,4-benzoxazin-6-yl)(1-naphthalenyl))methanone binds to protein:
- Cnr2 (PMID 10688601)

(3R)-((2,3-dihydro-5-methyl-3-((4-morpholinyl)methyl)pyrrolo-(1,2,3-de)-1,4-benzoxazin-6-yl)(1-naphthalenyl))methanone results in increased localization of protein:
- Nfatc4 (PMID 16849427)

(3R)-((2,3-dihydro-5-methyl-3-((4-morpholinyl)methyl)pyrrolo-(1,2,3-de)-1,4-benzoxazin-6-yl)(1-naphthalenyl))methanone results in decreased phosphorylation of protein:
- Trpv1 (PMID 16849427)

Interactions in context:
- ADORA2A protein results in decreased susceptibility to (3R)-((2,3-dihydro-5-methyl-3-((4-morpholinyl)methyl)pyrrolo-(1,2,3-de)-1,4-benzoxazin-6-yl)(1-naphthalenyl))methanone (PMID 26526685)
- (3R)-((2,3-dihydro-5-methyl-3-((4-morpholinyl)methyl)pyrrolo-(1,2,3-de)-1,4-benzoxazin-6-yl)(1-naphthalenyl))methanone results in increased phosphorylation of and results in increased activity of AKT1 protein (PMID 12734338)
- CNR2 protein affects the reaction [(3R)-((2,3-dihydro-5-methyl-3-((4-morpholinyl)methyl)pyrrolo-(1,2,3-de)-1,4-benzoxazin-6-yl)(1-naphthalenyl))methanone results in increased phosphorylation of and results in increased activity of AKT1 protein] (PMID 12734338)
- (3R)-((2,3-dihydro-5-methyl-3-((4-morpholinyl)methyl)pyrrolo-(1,2,3-de)-1,4-benzoxazin-6-yl)(1-naphthalenyl))methanone binds to and results in increased activity of CNR1 protein (PMID 17572696, 21281698, 26289146)
- [(3R)-((2,3-dihydro-5-methyl-3-((4-morpholinyl)methyl)pyrrolo-(1,2,3-de)-1,4-benzoxazin-6-yl)(1-naphthalenyl))methanone binds to and results in increased activity of CNR1 protein] affects the reaction [Potassium Chloride results in increased transport of Calcium] (PMID 12421626)
- AM 251 inhibits the reaction [(3R)-((2,3-dihydro-5-methyl-3-((4-morpholinyl)methyl)pyrrolo-(1,2,3-de)-1,4-benzoxazin-6-yl)(1-naphthalenyl))methanone results in decreased expression of CNR1 mRNA] (PMID 29113897)
- AM 251 inhibits the reaction [(3R)-((2,3-dihydro-5-methyl-3-((4-morpholinyl)methyl)pyrrolo-(1,2,3-de)-1,4-benzoxazin-6-yl)(1-naphthalenyl))methanone results in decreased expression of CNR1 protein] (PMID 29113897)
- CNR1 protein affects the reaction [(3R)-((2,3-dihydro-5-methyl-3-((4-morpholinyl)methyl)pyrrolo-(1,2,3-de)-1,4-benzoxazin-6-yl)(1-naphthalenyl))methanone inhibits the reaction [Potassium Chloride results in increased transport of Calcium]] (PMID 12421626)
- [Rimonabant binds to and results in decreased activity of CNR1 protein] which results in decreased susceptibility to (3R)-((2,3-dihydro-5-methyl-3-((4-morpholinyl)methyl)pyrrolo-(1,2,3-de)-1,4-benzoxazin-6-yl)(1-naphthalenyl))methanone (PMID 17572696)
- Rimonabant inhibits the reaction [[(3R)-((2,3-dihydro-5-methyl-3-((4-morpholinyl)methyl)pyrrolo-(1,2,3-de)-1,4-benzoxazin-6-yl)(1-naphthalenyl))methanone binds to and results in increased activity of CNR1 protein] inhibits the reaction [Potassium Chloride results in increased transport of Calcium]] (PMID 12421626)
- (3R)-((2,3-dihydro-5-methyl-3-((4-morpholinyl)methyl)pyrrolo-(1,2,3-de)-1,4-benzoxazin-6-yl)(1-naphthalenyl))methanone binds to and results in increased activity of CNR2 protein (PMID 17572696, 21281698, 26289146)
- CNR2 protein affects the reaction [(3R)-((2,3-dihydro-5-methyl-3-((4-morpholinyl)methyl)pyrrolo-(1,2,3-de)-1,4-benzoxazin-6-yl)(1-naphthalenyl))methanone results in increased phosphorylation of and results in increased activity of MAPK1 protein] (PMID 12734338)
- CNR2 protein affects the reaction [(3R)-((2,3-dihydro-5-methyl-3-((4-morpholinyl)methyl)pyrrolo-(1,2,3-de)-1,4-benzoxazin-6-yl)(1-naphthalenyl))methanone results in increased phosphorylation of and results in increased activity of MAPK3 protein] (PMID 12734338)
- [SR 144528 binds to and results in decreased activity of CNR2 protein] which results in decreased susceptibility to (3R)-((2,3-dihydro-5-methyl-3-((4-morpholinyl)methyl)pyrrolo-(1,2,3-de)-1,4-benzoxazin-6-yl)(1-naphthalenyl))methanone (PMID 17572696)
- (3R)-((2,3-dihydro-5-methyl-3-((4-morpholinyl)methyl)pyrrolo-(1,2,3-de)-1,4-benzoxazin-6-yl)(1-naphthalenyl))methanone results in increased phosphorylation of and results in increased activity of CREB1 protein (PMID 26289146)
- [(3R)-((2,3-dihydro-5-methyl-3-((4-morpholinyl)methyl)pyrrolo-(1,2,3-de)-1,4-benzoxazin-6-yl)(1-naphthalenyl))methanone co-treated with Rimonabant] affects the expression of FAAH mRNA (PMID 32833042)
- (3R)-((2,3-dihydro-5-methyl-3-((4-morpholinyl)methyl)pyrrolo-(1,2,3-de)-1,4-benzoxazin-6-yl)(1-naphthalenyl))methanone promotes the reaction [Cocaine results in increased phosphorylation of GPHN protein] (PMID 32312805)
- (3R)-((2,3-dihydro-5-methyl-3-((4-morpholinyl)methyl)pyrrolo-(1,2,3-de)-1,4-benzoxazin-6-yl)(1-naphthalenyl))methanone promotes the reaction [Cocaine results in decreased expression of HDAC6 protein] (PMID 32312805)
- [(3R)-((2,3-dihydro-5-methyl-3-((4-morpholinyl)methyl)pyrrolo-(1,2,3-de)-1,4-benzoxazin-6-yl)(1-naphthalenyl))methanone co-treated with Cocaine] results in decreased phosphorylation of HTATSF1 protein (PMID 32312805)
- (3R)-((2,3-dihydro-5-methyl-3-((4-morpholinyl)methyl)pyrrolo-(1,2,3-de)-1,4-benzoxazin-6-yl)(1-naphthalenyl))methanone inhibits the reaction [[Lipopolysaccharides co-treated with IFNG protein] results in increased abundance of Nitric Oxide] (PMID 11520904)
- [Lipopolysaccharides co-treated with IFNG protein co-treated with (3R)-((2,3-dihydro-5-methyl-3-((4-morpholinyl)methyl)pyrrolo-(1,2,3-de)-1,4-benzoxazin-6-yl)(1-naphthalenyl))methanone] results in decreased expression of NOS2 mRNA (PMID 11520904)
- Rimonabant inhibits the reaction [(3R)-((2,3-dihydro-5-methyl-3-((4-morpholinyl)methyl)pyrrolo-(1,2,3-de)-1,4-benzoxazin-6-yl)(1-naphthalenyl))methanone inhibits the reaction [[Lipopolysaccharides co-treated with IFNG protein] results in increased abundance of Nitric Oxide]] (PMID 11520904)
- Rimonabant inhibits the reaction [[Lipopolysaccharides co-treated with IFNG protein co-treated with (3R)-((2,3-dihydro-5-methyl-3-((4-morpholinyl)methyl)pyrrolo-(1,2,3-de)-1,4-benzoxazin-6-yl)(1-naphthalenyl))methanone] results in decreased expression of NOS2 mRNA] (PMID 11520904)
- (3R)-((2,3-dihydro-5-methyl-3-((4-morpholinyl)methyl)pyrrolo-(1,2,3-de)-1,4-benzoxazin-6-yl)(1-naphthalenyl))methanone promotes the reaction [Carbon Monoxide results in increased expression of IL10 protein] (PMID 31732924)
- iodopravadoline inhibits the reaction [(3R)-((2,3-dihydro-5-methyl-3-((4-morpholinyl)methyl)pyrrolo-(1,2,3-de)-1,4-benzoxazin-6-yl)(1-naphthalenyl))methanone promotes the reaction [Carbon Monoxide results in increased expression of IL10 protein]] (PMID 31732924)
- (3R)-((2,3-dihydro-5-methyl-3-((4-morpholinyl)methyl)pyrrolo-(1,2,3-de)-1,4-benzoxazin-6-yl)(1-naphthalenyl))methanone inhibits the reaction [Carbon Monoxide results in increased expression of IL1B protein] (PMID 31732924)
- iodopravadoline inhibits the reaction [(3R)-((2,3-dihydro-5-methyl-3-((4-morpholinyl)methyl)pyrrolo-(1,2,3-de)-1,4-benzoxazin-6-yl)(1-naphthalenyl))methanone inhibits the reaction [Carbon Monoxide results in increased expression of IL1B protein]] (PMID 31732924)
- (3R)-((2,3-dihydro-5-methyl-3-((4-morpholinyl)methyl)pyrrolo-(1,2,3-de)-1,4-benzoxazin-6-yl)(1-naphthalenyl))methanone promotes the reaction [Carbon Monoxide results in increased expression of IL1RL1 protein] (PMID 31732924)
- iodopravadoline inhibits the reaction [(3R)-((2,3-dihydro-5-methyl-3-((4-morpholinyl)methyl)pyrrolo-(1,2,3-de)-1,4-benzoxazin-6-yl)(1-naphthalenyl))methanone promotes the reaction [Carbon Monoxide results in increased expression of IL1RL1 protein]] (PMID 31732924)
- (3R)-((2,3-dihydro-5-methyl-3-((4-morpholinyl)methyl)pyrrolo-(1,2,3-de)-1,4-benzoxazin-6-yl)(1-naphthalenyl))methanone promotes the reaction [Carbon Monoxide results in increased expression of IL33 protein] (PMID 31732924)
- AM 251 inhibits the reaction [(3R)-((2,3-dihydro-5-methyl-3-((4-morpholinyl)methyl)pyrrolo-(1,2,3-de)-1,4-benzoxazin-6-yl)(1-naphthalenyl))methanone promotes the reaction [Carbon Monoxide results in increased expression of IL33 protein]] (PMID 31732924)
- [Carbon Monoxide co-treated with (3R)-((2,3-dihydro-5-methyl-3-((4-morpholinyl)methyl)pyrrolo-(1,2,3-de)-1,4-benzoxazin-6-yl)(1-naphthalenyl))methanone] results in increased expression of IL4 protein (PMID 31732924)
- iodopravadoline inhibits the reaction [[Carbon Monoxide co-treated with (3R)-((2,3-dihydro-5-methyl-3-((4-morpholinyl)methyl)pyrrolo-(1,2,3-de)-1,4-benzoxazin-6-yl)(1-naphthalenyl))methanone] results in increased expression of IL4 protein] (PMID 31732924)
- (3R)-((2,3-dihydro-5-methyl-3-((4-morpholinyl)methyl)pyrrolo-(1,2,3-de)-1,4-benzoxazin-6-yl)(1-naphthalenyl))methanone promotes the reaction [Cocaine results in increased expression of MAPK1 protein] (PMID 32312805)
- (3R)-((2,3-dihydro-5-methyl-3-((4-morpholinyl)methyl)pyrrolo-(1,2,3-de)-1,4-benzoxazin-6-yl)(1-naphthalenyl))methanone results in increased phosphorylation of and results in increased activity of MAPK1 protein (PMID 12657697, 12734338)
- Rimonabant inhibits the reaction [(3R)-((2,3-dihydro-5-methyl-3-((4-morpholinyl)methyl)pyrrolo-(1,2,3-de)-1,4-benzoxazin-6-yl)(1-naphthalenyl))methanone results in increased phosphorylation of and results in increased activity of MAPK1 protein] (PMID 12657697)
- (3R)-((2,3-dihydro-5-methyl-3-((4-morpholinyl)methyl)pyrrolo-(1,2,3-de)-1,4-benzoxazin-6-yl)(1-naphthalenyl))methanone promotes the reaction [Cocaine results in increased expression of MAPK3 protein] (PMID 32312805)
- (3R)-((2,3-dihydro-5-methyl-3-((4-morpholinyl)methyl)pyrrolo-(1,2,3-de)-1,4-benzoxazin-6-yl)(1-naphthalenyl))methanone results in increased phosphorylation of and results in increased activity of MAPK3 protein (PMID 12657697, 12734338)
- Rimonabant inhibits the reaction [(3R)-((2,3-dihydro-5-methyl-3-((4-morpholinyl)methyl)pyrrolo-(1,2,3-de)-1,4-benzoxazin-6-yl)(1-naphthalenyl))methanone results in increased phosphorylation of and results in increased activity of MAPK3 protein] (PMID 12657697)
- Rimonabant inhibits the reaction [(3R)-((2,3-dihydro-5-methyl-3-((4-morpholinyl)methyl)pyrrolo-(1,2,3-de)-1,4-benzoxazin-6-yl)(1-naphthalenyl))methanone results in increased expression of MBP protein] (PMID 17880390)
- SR 144528 inhibits the reaction [(3R)-((2,3-dihydro-5-methyl-3-((4-morpholinyl)methyl)pyrrolo-(1,2,3-de)-1,4-benzoxazin-6-yl)(1-naphthalenyl))methanone results in increased expression of MBP protein] (PMID 17880390)
- [(3R)-((2,3-dihydro-5-methyl-3-((4-morpholinyl)methyl)pyrrolo-(1,2,3-de)-1,4-benzoxazin-6-yl)(1-naphthalenyl))methanone co-treated with Carbon Monoxide] results in increased expression of MRC1 protein (PMID 31732924)
- iodopravadoline inhibits the reaction [[(3R)-((2,3-dihydro-5-methyl-3-((4-morpholinyl)methyl)pyrrolo-(1,2,3-de)-1,4-benzoxazin-6-yl)(1-naphthalenyl))methanone co-treated with Carbon Monoxide] results in increased expression of MRC1 protein] (PMID 31732924)
- [(3R)-((2,3-dihydro-5-methyl-3-((4-morpholinyl)methyl)pyrrolo-(1,2,3-de)-1,4-benzoxazin-6-yl)(1-naphthalenyl))methanone co-treated with Rimonabant] affects the expression of NAPEPLD mRNA (PMID 32833042)
- (3R)-((2,3-dihydro-5-methyl-3-((4-morpholinyl)methyl)pyrrolo-(1,2,3-de)-1,4-benzoxazin-6-yl)(1-naphthalenyl))methanone promotes the reaction [Cocaine results in increased splicing of NPAS2 mRNA] (PMID 32312805)
- [(3R)-((2,3-dihydro-5-methyl-3-((4-morpholinyl)methyl)pyrrolo-(1,2,3-de)-1,4-benzoxazin-6-yl)(1-naphthalenyl))methanone co-treated with Rimonabant] affects the expression of PTEN mRNA (PMID 32833042)
- AM 251 affects the reaction [(3R)-((2,3-dihydro-5-methyl-3-((4-morpholinyl)methyl)pyrrolo-(1,2,3-de)-1,4-benzoxazin-6-yl)(1-naphthalenyl))methanone affects the expression of SLC6A3 mRNA] (PMID 29113897)
- AM 251 affects the reaction [(3R)-((2,3-dihydro-5-methyl-3-((4-morpholinyl)methyl)pyrrolo-(1,2,3-de)-1,4-benzoxazin-6-yl)(1-naphthalenyl))methanone affects the expression of TH mRNA] (PMID 29113897)
- (3R)-((2,3-dihydro-5-methyl-3-((4-morpholinyl)methyl)pyrrolo-(1,2,3-de)-1,4-benzoxazin-6-yl)(1-naphthalenyl))methanone inhibits the reaction [Carbon Monoxide results in increased expression of TNF protein] (PMID 31732924)
- (3R)-((2,3-dihydro-5-methyl-3-((4-morpholinyl)methyl)pyrrolo-(1,2,3-de)-1,4-benzoxazin-6-yl)(1-naphthalenyl))methanone inhibits the reaction [lipopolysaccharide, E. coli O26-B6 results in increased expression of TNF protein] (PMID 12509806)
- iodopravadoline inhibits the reaction [(3R)-((2,3-dihydro-5-methyl-3-((4-morpholinyl)methyl)pyrrolo-(1,2,3-de)-1,4-benzoxazin-6-yl)(1-naphthalenyl))methanone inhibits the reaction [Carbon Monoxide results in increased expression of TNF protein]] (PMID 31732924)
- (3R)-((2,3-dihydro-5-methyl-3-((4-morpholinyl)methyl)pyrrolo-(1,2,3-de)-1,4-benzoxazin-6-yl)(1-naphthalenyl))methanone binds to and results in increased activity of TRPA1 protein (PMID 18550765)
- TRPA1 promotes the reaction [(3R)-((2,3-dihydro-5-methyl-3-((4-morpholinyl)methyl)pyrrolo-(1,2,3-de)-1,4-benzoxazin-6-yl)(1-naphthalenyl))methanone results in increased abundance of Calcium] (PMID 18234885)
- (3R)-((2,3-dihydro-5-methyl-3-((4-morpholinyl)methyl)pyrrolo-(1,2,3-de)-1,4-benzoxazin-6-yl)(1-naphthalenyl))methanone binds to and results in increased activity of TRPV1 protein (PMID 18550765)

Effects on cell and tissue processes:
- (3R)-((2,3-dihydro-5-methyl-3-((4-morpholinyl)methyl)pyrrolo-(1,2,3-de)-1,4-benzoxazin-6-yl)(1-naphthalenyl))methanone results in decreased action potential, in Hippocampus, Neurons, Cells, Cultured (PMID 27262380)
- (3R)-((2,3-dihydro-5-methyl-3-((4-morpholinyl)methyl)pyrrolo-(1,2,3-de)-1,4-benzoxazin-6-yl)(1-naphthalenyl))methanone results in decreased adult locomotory behavior (PMID 26526685)
- ADORA2A protein inhibits the reaction [(3R)-((2,3-dihydro-5-methyl-3-((4-morpholinyl)methyl)pyrrolo-(1,2,3-de)-1,4-benzoxazin-6-yl)(1-naphthalenyl))methanone results in decreased adult locomotory behavior] (PMID 26526685)
- (3R)-((2,3-dihydro-5-methyl-3-((4-morpholinyl)methyl)pyrrolo-(1,2,3-de)-1,4-benzoxazin-6-yl)(1-naphthalenyl))methanone results in increased apoptotic process, in Kidney, Cell Line, Tumor (PMID 29792186)
- (3R)-((2,3-dihydro-5-methyl-3-((4-morpholinyl)methyl)pyrrolo-(1,2,3-de)-1,4-benzoxazin-6-yl)(1-naphthalenyl))methanone results in increased associative learning, in Nucleus Accumbens (PMID 26388146)
- [(3R)-((2,3-dihydro-5-methyl-3-((4-morpholinyl)methyl)pyrrolo-(1,2,3-de)-1,4-benzoxazin-6-yl)(1-naphthalenyl))methanone results in increased associative learning] which results in increased chemosensory behavior, in Nucleus Accumbens (PMID 26388146)
- (3R)-((2,3-dihydro-5-methyl-3-((4-morpholinyl)methyl)pyrrolo-(1,2,3-de)-1,4-benzoxazin-6-yl)(1-naphthalenyl))methanone affects behavioral response to cocaine, in Prefrontal Cortex (PMID 32312805)
- (3R)-((2,3-dihydro-5-methyl-3-((4-morpholinyl)methyl)pyrrolo-(1,2,3-de)-1,4-benzoxazin-6-yl)(1-naphthalenyl))methanone analog inhibits the reaction [(3R)-((2,3-dihydro-5-methyl-3-((4-morpholinyl)methyl)pyrrolo-(1,2,3-de)-1,4-benzoxazin-6-yl)(1-naphthalenyl))methanone analog results in decreased behavioral response to pain], in Foot (PMID 31311288)
- (3R)-((2,3-dihydro-5-methyl-3-((4-morpholinyl)methyl)pyrrolo-(1,2,3-de)-1,4-benzoxazin-6-yl)(1-naphthalenyl))methanone analog inhibits the reaction [Iodoacetic Acid results in increased behavioral response to pain], in Leg (PMID 30945071)
- (3R)-((2,3-dihydro-5-methyl-3-((4-morpholinyl)methyl)pyrrolo-(1,2,3-de)-1,4-benzoxazin-6-yl)(1-naphthalenyl))methanone analog results in decreased behavioral response to pain, in Tail (PMID 31311288)
- (3R)-((2,3-dihydro-5-methyl-3-((4-morpholinyl)methyl)pyrrolo-(1,2,3-de)-1,4-benzoxazin-6-yl)(1-naphthalenyl))methanone analog results in decreased behavioral response to pain, in Foot (PMID 31311288)
- Rimonabant inhibits the reaction [(3R)-((2,3-dihydro-5-methyl-3-((4-morpholinyl)methyl)pyrrolo-(1,2,3-de)-1,4-benzoxazin-6-yl)(1-naphthalenyl))methanone analog inhibits the reaction [Iodoacetic Acid results in increased behavioral response to pain]], in Leg (PMID 30945071)
- (3R)-((2,3-dihydro-5-methyl-3-((4-morpholinyl)methyl)pyrrolo-(1,2,3-de)-1,4-benzoxazin-6-yl)(1-naphthalenyl))methanone results in decreased cell-cell adhesion, in Kidney, Cell Line, Tumor, Spheroids, Cellular (PMID 29792186)
- [(3R)-((2,3-dihydro-5-methyl-3-((4-morpholinyl)methyl)pyrrolo-(1,2,3-de)-1,4-benzoxazin-6-yl)(1-naphthalenyl))methanone co-treated with Bicuculline] inhibits the reaction [Magnesium affects cellular calcium ion homeostasis], in Hippocampus, Neurons, Cells, Cultured (PMID 27262380)
